Coatomer subunit gamma (gene COPG, UniProt Q9Y678, HMDBP08335, locus 3q21.3); also called Gamma-COP, Gamma-coat protein

Organism: Homo sapiens
Location: Cytoplasm; Golgi apparatus membrane; Peripheral membrane protein; Peripheral membrane protein; Cytoplasmic vesicle; Cytoplasmic side; Cytoplasmic side; COPI-coated vesicle membrane
General function: Involved in binding
Specific function: The coatomer is a cytosolic protein complex that binds to dilysine motifs and reversibly associates with Golgi non- clathrin-coated vesicles, which further mediate biosynthetic protein transport from the ER, via the Golgi up to the trans Golgi network. Coatomer complex is required for budding from Golgi membranes, and is essential for the retrograde Golgi-to-ER transport of dilysine-tagged proteins. In mammals, the coatomer can only be recruited by membranes associated to ADP-ribosylation factors (ARFs), which are small GTP-binding proteins; the complex also influences the Golgi structural integrity, as well as the processing, activity, and endocytic recycling of LDL receptors
Domains: Adaptin_N (PF01602), Gamma-COP (PF08752)

Associated metabolites:
Guanosine triphosphate

Gene Ontology:
Component: vesicle; golgi-associated vesicle; copi vesicle coat; vesicle coat; membrane coat; cytoplasmic membrane-bounded vesicle; cytoplasmic vesicle; organelle; protein complex; macromolecular complex
Function: binding; structural molecule activity; protein binding
Process: transport; protein transport; intracellular protein transport; establishment of localization; vesicle-mediated transport

References:
PMID 15489334, PMID 10931946, PMID 14690497